Pathway: 4-amino-4-deoxy-beta-L-arabinose-lipid A biosynthesis
Organism: Shewanella sediminis (strain HAW-EB3)

Class: Lipopolysaccharide metabolism

Member: Undecaprenyl phosphate-alpha-4-amino-4-deoxy-L-arabinose arabinosyl transferase, gene arnT (Ssed_0922), UniProt A8FRR0, EC 2.4.2.43
  4-amino-4-deoxy-alpha-L-arabinopyranosyl di-trans,octa-cis-undecaprenyl phosphate + lipid IVA = lipid IIA + di-trans,octa-cis-undecaprenyl phosphate.
  Location: Cell inner membrane; Multi-pass membrane protein
  Evidence for the pathway: by sequence model
